MNXR117517: reaction in the MetaNetX namespace

Reaction: a linoleate-containing triacyl-sn-glycerol (MNXM732990) + 2-Acylglycerol (MNXM734331) = 2 a 1,2-diacyl-sn-glycerol (MNXM738562)
Not balanced or not checked.
Compounds:
- a linoleate-containing triacyl-sn-glycerol (MNXM732990; metacycM:Linoleate-containing-TGs), C6H5O6*3, charge 0, SMILES [*]C(=O)OCC(COC([*])=O)OC([*])=O
- 2-Acylglycerol (MNXM734331; keggC:C02112), C4H7O4*, charge 0, SMILES [*]C(=O)OC(CO)CO
- a 1,2-diacyl-sn-glycerol (MNXM738562; metacycM:DIACYLGLYCEROL), C5H6O5*2, charge 0, SMILES [*]C(=O)OC[C@H](CO)OC([*])=O
EC numbers: 2.3.1

The same reaction in each source database:
- MetaCyc RXN-12383: 2 a 1,2-diacyl-sn-glycerol <=> a triacyl-sn-glycerol + a 2-acylglycerol
